MNXR123662: reaction in the MetaNetX namespace

Reaction: CDP-N,N-dimethylethanolamine + a 1,2-diacyl-sn-glycerol = CMP + H(+) + a phosphatidyl-N-dimethylethanolamine
Mass and charge balanced.
EC numbers: 2.7.8

The same reaction in each source database:
- MetaCyc RXN4FS-4: CDP-N-dimethylethanolamine + a 1,2-diacyl-sn-glycerol => a phosphatidyl-N-dimethylethanolamine + CMP + H+
